FOXM1 transcription factor network

Organism: Homo sapiens
Source: NCI-Nature Pathway Interaction Database foxm1pathway

Steps (the source gives no order; links and order are inferred where one step's product is used by another):

Step 1: Complex assembly
RB1/FOXM1C → FOXM1C [cytoplasm] + RB1 {inactive}
Catalyst: Cyclin D1/CDK4 {active}
Where:
  RB1/FOXM1C = complex of FOXM1C, RB1
  Cyclin D1/CDK4 {active} = complex of Cyclin D1 (CCND1), CDK4
Evidence (PubMed): 16913845
Next: step 12, step 2

Step 2
FOXM1C → FOXM1C {active, O-phospho-L-serine at 331, O-phospho-L-serine at 704}
Compartment: cytoplasm
Catalyst: MEK1 (MAP2K1) {active, O-phospho-L-serine at 218, O-phospho-L-serine at 222}
Activated by: the process G2/M transition of mitotic cell cycle
Evidence (PubMed): 15671063
Next: step 3

Step 3: Transport
FOXM1C {active, O-phospho-L-serine at 331, O-phospho-L-serine at 704} [cytoplasm] → FOXM1C {active, O-phospho-L-serine at 331, O-phospho-L-serine at 704} [nucleus]
Evidence (PubMed): 15671063
Next: step 6, step 7, step 8, step 9, step 4, step 10, step 11

Step 4: Complex assembly
SP1 + FOXM1C {active, O-phospho-L-serine at 331, O-phospho-L-serine at 704} → FOXM1C/SP1 {active}
Compartment: nucleus
Where:
  FOXM1C/SP1 {active} = complex of FOXM1C {O-phospho-L-serine at 331, O-phospho-L-serine at 704}, SP1
Evidence (PubMed): 17141659
Next: step 5

Step 5: Gene expression
Product: MYC
Activated by: FOXM1C/SP1 {active} [nucleus]
Evidence (PubMed): 16965535, 17141659

Step 6: Gene expression
Product: Cyclin B1 (CCNB1)
Activated by: FOXM1C {active, O-phospho-L-serine at 331, O-phospho-L-serine at 704} [nucleus]
Evidence (PubMed): 15671063, 15654331, 15531365, 11682060

Step 7: Gene expression
Product: CDC25B
Activated by: FOXM1C {active, O-phospho-L-serine at 331, O-phospho-L-serine at 704} [nucleus]
Evidence (PubMed): 15671063, 15531365

Step 8: Gene expression
Product: ER alpha (ESR1)
Activated by: FOXM1C {active, O-phospho-L-serine at 331, O-phospho-L-serine at 704} [nucleus]
Evidence (PubMed): 16809346

Step 9: Gene expression
Product: HSP70-1A
Activated by: FOXM1C {active, O-phospho-L-serine at 331, O-phospho-L-serine at 704} [nucleus]
Evidence (PubMed): 16965535

Step 10: Gene expression
Product: HIST1H2BA (H2BC1)
Activated by: FOXM1C {active, O-phospho-L-serine at 331, O-phospho-L-serine at 704} [nucleus]
Evidence (PubMed): 16965535

Step 11: Gene expression
Product: Fos
Activated by: FOXM1C {active, O-phospho-L-serine at 331, O-phospho-L-serine at 704} [nucleus]
Evidence (PubMed): 16965535

Step 12
FOXM1C → FOXM1C {inactive}
Compartment: cytoplasm
Catalyst: GSK3A
Evidence (PubMed): 16875671

Step 13
FOXM1B → FOXM1B {active, O-phospho-L-threonine at 596}
Compartment: nucleus
Catalyst: Cyclin B1/CDK1 {active, form 2}
Where:
  Cyclin B1/CDK1 {active, form 2} = complex of Cyclin B1 (CCNB1), CDK1
Evidence (PubMed): 15024056
Next: step 14

Step 14: Complex assembly
FOXM1B {active, O-phospho-L-threonine at 596} + Cbp/p300 → FOXM1B/Cbp/p300 {active}
Compartment: nucleus
Where:
  Cbp/p300 = any of p300 (EP300), CBP (CREBBP)
  FOXM1B/Cbp/p300 {active} = complex of FOXM1B {O-phospho-L-threonine at 596}, Cbp/p300
Evidence (PubMed): 15024056

Step 15
FOXM1B → FOXM1B {active, O-phospho-L-serine at 361}
Compartment: nucleus
Catalyst: CHK2 (CHEK2)
Activated by: the process response to radiation
Evidence (PubMed): 17101782
Next: step 16, step 17

Step 16: Gene expression
Product: BRCA2
Activated by: FOXM1B {active, O-phospho-L-serine at 361} [nucleus]
Evidence (PubMed): 17101782

Step 17: Gene expression
Product: XRCC1
Activated by: FOXM1B {active, O-phospho-L-serine at 361} [nucleus]
Evidence (PubMed): 17101782

Step 18: Complex assembly
FOXM1B [nucleus] + p14ARF (CDKN2A) → FOXM1B/p14ARF {inactive} [nucleolus]
Where:
  FOXM1B/p14ARF {inactive} = complex of p14ARF (CDKN2A), FOXM1B
Evidence (PubMed): 15082532
Next: step 19, step 20, step 21

Step 19: Gene expression
Product: Aurora B (AURKB)
Activated by: FOXM1 [nucleus]
Inhibited by: FOXM1B/p14ARF {inactive} [nucleolus]
Evidence (PubMed): 16314512, 15531365, 17173139

Step 20: Gene expression
Product: Survivin (BIRC5)
Activated by: FOXM1 [nucleus]
Inhibited by: FOXM1B/p14ARF {inactive} [nucleolus]
Evidence (PubMed): 16314512, 17173139

Step 21: Gene expression
Product: PLK1
Activated by: FOXM1 [nucleus]
Inhibited by: FOXM1B/p14ARF {inactive} [nucleolus]
Evidence (PubMed): 15654331, 15531365, 17173139

Step 22: Complex assembly
FOXM1B + HNF6 (ONECUT1) → FOXM1B/HNF6
Compartment: nucleus
Where:
  FOXM1B/HNF6 = complex of FOXM1B, HNF6 (ONECUT1)
Evidence (PubMed): 16618419
Next: step 23, step 24, step 25

Step 23: Gene expression
Product: Cyclin D1 (CCND1)
Activated by: FOXM1B/HNF6 [nucleus]
Evidence (PubMed): 16618419

Step 24: Gene expression
Product: TGFA
Activated by: FOXM1B/HNF6 [nucleus]
Evidence (PubMed): 16618419

Step 25: Gene expression
Product: HNF6 (ONECUT1)
Activated by: FOXM1B/HNF6 [nucleus]
Evidence (PubMed): 16618419

Step 26: Gene expression
Product: GAS1
Activated by: FOXM1 [nucleus]
Evidence (PubMed): 15654331

Step 27: Complex assembly
RB1/FOXM1C → FOXM1C {O-phospho-L-threonine at 600, O-phospho-L-threonine at 611, O-phospho-L-serine at 638} + RB1 {inactive}
Catalyst: Cyclin A-E1/CDK1-2 {active}
Where:
  Cyclin A-E1/CDK1-2 {active} = complex of Cyclin A-E1, CDK1-2 (CDK2)
  Cyclin A-E1 = any of cyclin A (CCNA2), Cyclin E1 (CCNE1)
Evidence (PubMed): 16504183, 16875671, 16913845

Step 28: Gene expression
Product: NEK2
Activated by: FOXM1 [nucleus]
Evidence (PubMed): 15654331

Step 29: Gene expression
Product: Laminin alpha4 (LAMA4)
Activated by: FOXM1 [nucleus]
Evidence (PubMed): 15817462

Step 30: Gene expression
Product: CDK1
Activated by: FOXM1 [nucleus]
Evidence (PubMed): 15531365

Step 31: Gene expression
Product: Cyclin B2 (CCNB2)
Activated by: FOXM1 [nucleus]
Evidence (PubMed): 15654331

Step 32: Gene expression
Product: Cyclin B1 (CCNB1)
Activated by: FOXM1 [nucleus]
Evidence (PubMed): 15671063, 15654331, 15531365, 11682060

Step 33: Gene expression
Product: ERM (ETV5)
Activated by: FOXM1 [nucleus]
Evidence (PubMed): 15654331

Step 34: Gene expression
Product: CENPF
Activated by: FOXM1 [nucleus]
Evidence (PubMed): 15654331

Step 35: Gene expression
Product: CENP-B (CENPB)
Activated by: FOXM1 [nucleus]
Evidence (PubMed): 16314512

Step 36: Gene expression
Product: NFAT4 (NFATC3)
Activated by: FOXM1 [nucleus]
Evidence (PubMed): 17366632

Step 37: Gene expression
Product: MMP2
Activated by: FOXM1B [nucleus]
Evidence (PubMed): 17404569

Step 38: Gene expression
Product: SKP2
Activated by: FOXM1 [nucleus]
Evidence (PubMed): 16314512

Step 39: Gene expression
Product: CENP-A (CENPA)
Activated by: FOXM1 [nucleus]
Evidence (PubMed): 16314512

Step 40: Gene expression
Product: CKS1 (CKS1B)
Activated by: FOXM1 [nucleus]
Evidence (PubMed): 16314512

Step 41: Gene expression
Product: CDC25B
Activated by: FOXM1B [nucleus]
Evidence (PubMed): 12482952, 16314512

Participating genes (41): AURKB, BIRC5, BRCA2, CCNA2, CCNB1, CCNB2, CCND1, CCNE1, CDC25B, CDK1, CDK2, CDK4, CDKN2A, CENPA, CENPB, CENPF, CHEK2, CKS1B, CREBBP, EP300, ESR1, ETV5, FOS, FOXM1, GAS1, GSK3A, H2BC1, LAMA4, MAP2K1, MMP2, MYC, NEK2, NFATC3, ONECUT1, P08107, PLK1, RB1, SKP2, SP1, TGFA, XRCC1